Organism: Homo sapiens

Regulation collected from pathway and interaction resources:
1. PROC (Vitamin K-dependent protein C) acts on [this complex] [CellChatDB; PMID 35320720]

Intercellular roles and location: adhesion, cell adhesion, ecm, intracellular, plasma membrane, receptor

Target: HSP90AA1+PROCR
Identifier: complex of P07900_Q9UNN8